Pathway: Calvin cycle
Organism: Mesembryanthemum crystallinum (Common ice plant) (Cryophytum crystallinum)

Class: Carbohydrate biosynthesis

Member: Phosphoribulokinase, chloroplastic, UniProt P27774, EC 2.7.1.19
  D-ribulose 5-phosphate + ATP = D-ribulose 1,5-bisphosphate + ADP + H(+) [RHEA:19365]
  Regulation: Light regulated via thioredoxin by reversible oxidation/reduction of sulfhydryl/disulfide groups.
  Location: Plastid, chloroplast
